A mathematical model (Homo sapiens)

Compartments: cell (size 1) GO:0005623

Species
- AA: symbol x1; initial 0.001; CHEBI:15843; KEGG C00219
- 5-HPETE: symbol x10; initial 0.001; CHEBI:15632; KEGG C05356
- 5-HETE: symbol x11; initial 0.001; CHEBI:28209; KEGG C04805
- LTA4: symbol x12; initial 0.001; CHEBI:15651
- LTB4: symbol x13; initial 0.001; CHEBI:15647
- w-LTB4: symbol x14; initial 0.001; CHEBI:15646
- PLA2: symbol x15; initial 1.5; UniProt P04054 PLA2G1B
- 15-LOX: symbol x16; initial 1.5; UniProt P16050 ALOX15
- 12-LOX: symbol x17; initial 0.5; UniProt P18054 ALOX12
- COX-2: symbol x18; initial 0.2; UniProt P35354 PTGS2
- PGES: symbol x19; initial 0.5; UniProt Q9H7Z7 PTGES2
- 15-HPETE: symbol x2; initial 0.001; CHEBI:15628; KEGG C05966
- TXAS: symbol x20; initial 0.5; UniProt P24557 TBXAS1
- 5-LOX: symbol x21; initial 5; UniProt P09917 ALOX5
- LTA4H: symbol x22; initial 0.76; UniProt P09960 LTA4H
- CYP4F3: symbol x23; initial 0.07; UniProt Q08477 CYP4F3
- PHGPx: symbol x24; initial 0.8; UniProt P36969 GPX4
- exo-AA: symbol x25; initial 0
- 15-HETE: symbol x3; initial 0.001; CHEBI:15558; KEGG C04742
- 12-HPETE: symbol x4; initial 0.001; CHEBI:15626; KEGG C05965
- 12-HETE: symbol x5; initial 0.001; CHEBI:34146; KEGG C14777
- PGH2: symbol x6; initial 0.001; CHEBI:15554; KEGG C00427
- PGE2: symbol x7; initial 0.001; CHEBI:15551; KEGG C00584
- TXA2: symbol x8; initial 0.001; CHEBI:15627; KEGG C02198
- TXB2: symbol x9; initial 0.001; CHEBI:28728; KEGG C05963

Reactions
1. AA production: (nothing) => AA
   modifiers: 5-HETE (raises the rate), LTB4 (raises the rate), PLA2 (raises the rate), 15-HPETE (raises the rate), 12-HPETE (raises the rate)
   rate = cell * K15 * x15 * lin * (1 + x4 / KI19 + x2 / KI20 + x13 / KI21 + x11 / KI22) / (lin + k15 * (1 + x1 / ks))
   EC 3.1.1.4, GO:0004623
2. 15-HPETE production: AA <=> 15-HPETE
   modifier: 15-LOX (raises the rate)
   rate = cell * K16 * x16 * x1 / (x1 + k16 * (1 + x2 / ks))
   EC 1.13.11.33, GO:0050473
3. 15-HETE production: 15-HPETE <=> 15-HETE
   modifier: PHGPx (raises the rate)
   rate = cell * K24 * x24 * x2 / (x2 + k24 * (1 + x3 / ks))
   EC 1.11.1.12, GO:0047066
4. 12-HPETE production: AA <=> 12-HPETE
   modifiers: 12-LOX (raises the rate), 15-HETE (lowers the rate)
   rate = cell * K17 * x17 * x1 / (x1 + k17 * (1 + x4 / ki18 + x3 / ki16 + x4 / ks))
   EC 1.13.11.31, GO:0004052
5. 12-HETE production: 12-HPETE <=> 12-HETE
   modifier: PHGPx (raises the rate)
   rate = cell * K24 * x24 * x4 / (x4 + k24 * (1 + x5 / ks))
   EC 1.11.1.12, GO:0047066
6. PGH2 production: AA <=> PGH2
   modifiers: COX-2 (raises the rate), PGE2 (lowers the rate)
   rate = cell * K18 * x18 * x1 / (x1 + k18 * (1 + x7 / ki3 + x6 / ks))
   EC 1.14.99.1, GO:0004666
7. PGE2 production: PGH2 <=> PGE2
   modifiers: AA (lowers the rate), PGES (raises the rate), 15-HETE (lowers the rate)
   rate = cell * K19 * x19 * x6 / (x6 + k19 * (1 + x1 / ki1 + x3 / ki2 + x7 / ks))
   EC 5.3.99.3, GO:0050220
8. TXA2 production: PGH2 <=> TXA2
   modifier: TXAS (raises the rate)
   rate = cell * K20 * x20 * x6 / (x6 + k20 * (1 + x8 / ks))
   EC 5.3.99.5, GO:0004796
9. TXB2 production: (nothing) => TXB2
   modifier: TXA2 (raises the rate)
   rate = kd8 * x8 * cell
10. 5-HPETE production: AA <=> 5-HPETE
   modifiers: 5-HETE (lowers the rate), 15-HETE (lowers the rate), 12-HETE (lowers the rate), PGE2 (lowers the rate), 5-LOX (raises the rate)
   rate = cell * K21 * x21 * x1 / (x1 + k21 * (1 + x5 / ki7 + x3 / ki8 + x7 / ki11 + x11 / ki12 + x10 / ks))
   EC 1.13.11.34, GO:0004051
11. 5-HETE production: 5-HPETE <=> 5-HETE
   modifier: PHGPx (raises the rate)
   rate = cell * K24 * x24 * x10 / (x10 + k24 * (1 + x11 / ks))
   EC 1.11.1.12, GO:0047066
12. LTA4 production: 5-HPETE <=> LTA4
   modifiers: 5-HETE (lowers the rate), 5-LOX (raises the rate), 15-HETE (lowers the rate), 12-HETE (lowers the rate), PGE2 (lowers the rate)
   rate = cell * K21 * x21 * x10 / (x10 + k21 * (1 + x5 / ki7 + x3 / ki8 + x7 / ki11 + x11 / ki12 + x12 / ks))
   EC 1.13.11.34, GO:0004051
13. LTB4 production: LTA4 <=> LTB4
   modifier: LTA4H (raises the rate)
   rate = cell * K22 * x22 * x12 / (x12 + k22 * (1 + x13 / ks))
   EC 3.3.2.6, GO:0004463
14. 20-OH-LTB4 production: LTB4 <=> w-LTB4
   modifiers: 5-HETE (lowers the rate), CYP4F3 (raises the rate), 12-HETE (lowers the rate)
   rate = cell * K23 * x23 * x13 / (x13 + k23 * (1 + x5 / ki14 + x11 / ki15 + x14 / ks))
   EC 1.14.13.30, GO:0050051
15. 15-LOX upregulation: (nothing) => 15-LOX
   modifier: PGE2 (raises the rate)
   rate = cell * a24 * x7 * x7 / (x7 * x7 + KI24 * KI24)
   GO:0045893
16. 12-LOX inhibition: 12-LOX => (nothing)
   modifier: 15-HPETE (raises the rate)
   rate = cell * ki17 * x2 * x17
   GO:0043086
17. TXAS inhibition: TXAS => (nothing)
   modifier: 15-HPETE (raises the rate)
   rate = ki4 * x2 * x20 * cell
   GO:0043086
18. 5-LOX upregulation: (nothing) => 5-LOX
   modifier: LTB4 (raises the rate)
   rate = cell * KI23 * x13 * x21
   GO:0043085
19. LTA4H inhibition: LTA4H => (nothing)
   modifier: LTA4 (raises the rate)
   rate = cell * K22 * x22 * x12 / ((x12 + k22) * 129)
   GO:0043086
20. TXB2 decay: TXB2 => (nothing)
   rate = kd9 * x9 * cell
   GO:0044248
21. TXAS inhibition by PGH2: TXAS => (nothing)
   modifier: PGH2 (raises the rate)
   rate = cell * ki5 * x6 * x20
   GO:0043086
22. TAX2 decay: TXA2 => (nothing)
   rate = cell * kd8 * x8
   GO:0044248
23. LTB4 decay: LTB4 => (nothing)
   rate = cell * kd13 * x13
   GO:0044248
24. LTA4 decay: LTA4 => (nothing)
   rate = cell * x12 * kd12
   GO:0044248
25. 15-HETE decay: 15-HETE => (nothing)
   rate = kd3 * x3 * cell
   GO:0044248
26. 15-HPETE decay: 15-HPETE => (nothing)
   rate = kd2 * cell * x2
   GO:0044248
27. 15-LOX decay: 15-LOX => (nothing)
   rate = cell * kd16 * x16
   GO:0030163
28. 5-HETE decay: 5-HETE => (nothing)
   rate = kd11 * x11 * cell
   GO:0044248
29. 5-LOX inhibition by x12: 5-LOX => (nothing)
   modifier: LTA4 (raises the rate)
   rate = cell * ki9 * x12 * x21
   GO:0043086
30. 5-LOX inhibition by x10: 5-LOX => (nothing)
   modifier: 5-HPETE (raises the rate)
   rate = cell * ki10 * x10 * x21
   GO:0043086
31. 5-LOX inhibition by x2: 5-LOX => (nothing)
   modifier: 15-HPETE (raises the rate)
   rate = cell * ki6 * x21 * x2
   GO:0043086
32. AA decay: AA => (nothing)
   rate = 0.1 * x1 * cell
   GO:0044248

Parameters
lin = 12; K15 (Kcat(PLA2)) = 3600; k15 (Km(PLA2)) = 2600; K16 (Kcat(15-LOX)) = 1000; k16 (Km(15-LOX)) = 70; K17 (Kcat(12-LOX)) = 1000; k17 (Km(12-LOX)) = 50; K18 (Kcat(COX-2)) = 1000; k18 (Km(COX-2)) = 50; K19 (Kcat(PGES)) = 3000; k19 (Km(PGES)) = 160; K20 (Kcat(TXAS)) = 1599
k20 (Km(TXAS)) = 4; K21 (Kcat(5-LOX)) = 5000; k21 (Km(5-LOX)) = 5; K22 (Kcat(LTA4H)) = 125; k22 (Km(LTA4H)) = 20; K23 (Kcat(CYP4F3)) = 150; k23 (Km(CYP4F3)) = 3.9; K24 (Kcat(PHGPx)) = 500; k24 (Km(PHGPx)) = 70; kd2 = 0.05; kd3 = 0.01; kd8 = 0.1
kd9 = 0.001; kd11 = 0.001; kd12 = 0.07; kd13 = 0.01; kd16 = 0.01; ki1 = 0.3; ki2 = 30; ki3 = 30; ki4 = 0.6; ki5 = 0.1; ki6 = 0.01; ki7 = 30
ki8 = 4; ki9 = 0.175; ki10 = 0.01; ki11 = 15; ki12 = 6.3; ki14 = 0.2; ki15 = 0.86; ki16 = 10; ki17 = 10; ki18 = 10; KI19 = 500; KI20 = 200
KI21 = 500; KI22 = 500; KI23 = 0.053; KI24 = 2.3e-05; a24 = 0.15; ks = 500

This is Yang2007_ArachidonicAcid (BioModels BIOMD0000000106).

Organism: Homo sapiens
Publication: PMID 17381237
Annotated as: KEGG map00590, GO:0019369

This model is according to the paper Dynamic Simulation on the Arachidonic Acid Metabolic Network . Figure 2A has been reproduced by SBML ode solver on line. In the original model, all the reactions are presented as ODE directly. So curator rewrite each reaction according to the semantics of the paper. In this paper, the authors used quict complex kinetics law to describe the catalysis in the network, curators did not necessarily know all the complete meanings of the paper.